Glutamate dehydrogenases (SEED subsystem)

Functional roles, each with the reactions it catalyses.

NAD-specific glutamate dehydrogenase (EC 1.4.1.2)
  H2O + NAD + L-Glutamate <=> NADH + NH3 + 2-Oxoglutarate + H+ (rxn00182)
NAD-specific glutamate dehydrogenase (EC 1.4.1.2), eukaryotic type
  H2O + NAD + L-Glutamate <=> NADH + NH3 + 2-Oxoglutarate + H+ (rxn00182)
NAD-specific glutamate dehydrogenase (EC 1.4.1.2), large form
  H2O + NAD + L-Glutamate <=> NADH + NH3 + 2-Oxoglutarate + H+ (rxn00182)
NADP-specific glutamate dehydrogenase (EC 1.4.1.4)
  H2O + NADP + L-Glutamate <=> NADPH + NH3 + 2-Oxoglutarate + H+ (rxn00184)

Class: Amino Acids and Derivatives > Glutamine, glutamate, aspartate, asparagine; ammonia assimilation